Pathway figure: Collagen upregulates MMP-14 through activation of the TGFB/TBRI/Smad3/Snail pathway
Paper: Matrix metalloproteinase 14 modulates signal transduction and angiogenesis in the cornea. Jin-Hong Chang, et al. Surv Ophthalmol. 2016 Jul-Aug;61(4):478-497. PMC6417502, F8
Text mining of the figure suggests these Homo sapiens genes: SRC, EGR1, CTNNB1

Caption: Collagen upregulates MMP-14 through activation of the TGF-β/TβRI/Smad3/Snail pathway. MMP-14 can also be induced in the collagen microenvironment through theβ1-integrin/Src/Egr1 signaling pathway. [Adapted from Shields et al. with permission from Portland Press Limited.]
